Organism: Alkalilimnicola ehrlichii (strain ATCC BAA-1101 / DSM 17681 / MLHE-1)

Sub-pathway: CMP-3-deoxy-D-manno-octulosonate from 3-deoxy-D-manno-octulosonate and CTP
Step 1 of 1: 3-deoxy-manno-octulosonate cytidylyltransferase, gene kdsB (Mlg_1433), UniProt Q0A8Q5, EC 2.7.7.38
  3-deoxy-alpha-D-manno-oct-2-ulosonate + CTP = CMP-3-deoxy-beta-D-manno-octulosonate + diphosphate [RHEA:23448]
  Location: Cytoplasm
  Evidence for the pathway: by sequence model

Pathway: CMP-3-deoxy-D-manno-octulosonate biosynthesis (nucleotide-sugar biosynthesis) in Alkalilimnicola ehrlichii (strain ATCC BAA-1101 / DSM 17681 / MLHE-1).
